ctsz (ZFIN:ZDB-GENE-041010-139)
GO-CAM causal activity model. Organism: Danio rerio.

Annotated activities:
- ctsz acts causally upstream of or within angiogenesis [mutant phenotype: PMID 19389629]